MNXR148473: glutathione gamma-glutamylcysteinyltransferase

Reaction: glycine (MNXM29) + [Glu(-Cys)]n+1-Gly (MNXM729989) = glutathione (MNXM490899) + [Glu(-Cys)]n-Gly (MNXM729224)
Not balanced or not checked.
EC numbers: 2.3.2.15 (glutathione gamma-glutamylcysteinyltransferase)

The same reaction in each source database:
- SABIO-RK 3695: Reduced glutathione + [Glu(-Cys)]n-Gly = Glycine + [Glu(-Cys)]n+1-Gly
